EC 6.2.1.2: medium-chain acyl-CoA ligase (BRENDA) (part 1 of 2)
Reaction: ATP + a medium-chain fatty acid + CoA = AMP + diphosphate + a medium-chain acyl-CoA
Class: Ligases > Forming carbon-sulfur bonds > Acid-thiol ligases
Synonyms: Acyl-activating enzyme, More, Synthetase, butyryl conzyme A, Butyryl-CoA synthetase, Fatty acid thiokinase (medium chain), Butyryl-coenzyme A synthetase, L-(+)-3-Hydroxybutyryl CoA ligase, Short-chain acyl-CoA synthetase, Medium chain acyl-coenzyme A synthetase, xenobiotic/medium-chain fatty acid:CoA ligase, XM-ligase, Mig protein, elongase, medium chain acyl-CoA synthase, medium-chain acyl-CoA synthetase 2, MACS2, medium chain acyl-CoA synthetase, EloA, medium-chain acyl coenzyme A synthetase, Macs, butyrate-CoA ligase, butanoate:CoA ligase (AMP-forming)
BRENDA pathways: alanine metabolism; isoleucine metabolism; lipid metabolism; non-pathway related; octane oxidation; phenylacetate degradation (aerobic); phenylpropanoid biosynthesis; propanol degradation; tryptophan metabolism
KEGG pathways: Aminobenzoate degradation; Benzoate degradation; Biosynthesis of secondary metabolites; Butanoate metabolism; Microbial metabolism in diverse environments; Phenylalanine metabolism; Phenylpropanoid biosynthesis; Ubiquinone and other terpenoid-quinone biosynthesis
MetaCyc pathways: (3R)-N-[(2S)-1-hydroxy-6-[(3R)-3-isocyanobutanamido]hexan-2-yl]-3-isocyanobutanamide biosynthesis; 2-heptyl-3-hydroxy-4(1H)-quinolone biosynthesis; 2-methyl-branched fatty acid beta-oxidation; 2-methylcitrate cycle I; 2-methylcitrate cycle II; 4-chlorobenzoate degradation; 4-coumarate degradation (aerobic); 4-coumarate degradation (anaerobic); 4-hydroxy-2(1H)-quinolone biosynthesis; 4-hydroxybenzoate biosynthesis III (plants); 4-oxopentanoate degradation; 6-gingerol analog biosynthesis (engineered); L-isoleucine biosynthesis IV; L-phenylalanine degradation IV (mammalian, via side chain); anaerobic aromatic compound degradation (Thauera aromatica); anthranilate degradation II (aerobic); anthranilate degradation III (anaerobic); aurachin A, B, C and D biosynthesis; aurachin RE biosynthesis; aureothin biosynthesis; avenanthramide biosynthesis; benzoate biosynthesis I (CoA-dependent, beta-oxidative); benzoate degradation II (aerobic and anaerobic); beta-alanine biosynthesis II; cannabinoid biosynthesis; cinnamoyl-CoA biosynthesis; colupulone and cohumulone biosynthesis; coumarins biosynthesis (engineered); curcuminoid biosynthesis; fatty acid salvage; flavonoid biosynthesis; flavonoid di-C-glucosylation; icosapentaenoate biosynthesis II (6-desaturase, mammals); icosapentaenoate biosynthesis III (8-desaturase, mammals); naringenin biosynthesis (engineered); octane oxidation; palmitate biosynthesis II (type II fatty acid synthase); penicillin G and penicillin V biosynthesis; phaselate biosynthesis; phenylacetate degradation I (aerobic); phenylacetate degradation II (anaerobic); phenylpropanoid biosynthesis; rosmarinic acid biosynthesis I; salicortin biosynthesis; spectinabilin biosynthesis; sporopollenin precursors biosynthesis; tetrahydroxyxanthone biosynthesis (from 3-hydroxybenzoate); tetrahydroxyxanthone biosynthesis (from benzoate); umbelliferone biosynthesis; valproate beta-oxidation; xanthohumol biosynthesis

Protein:
- Ovis aries, Rattus norvegicus, Paecilomyces variotii, Paecilomyces variotii AHU 9417, Pseudomonas aeruginosa, Cavia porcellus, Bos taurus, Mus musculus, Mycobacterium avium, Sus scrofa, Homo sapiens, Streptomyces coelicolor [Scaife 1980, Reijnierse 1975, Reijnierse 1976, Takao 1987, Shimizu 1981, Reed 1980, Scholte 1975, Webster 1965, Kasuya 1996a, Kasuya 1996b, Campbell 1987, Mao 1992, Kasuya 1996c, Vessey 2001a, Kasuya 1998, Kasuya 2001, Morsczeck 2001, Kasuya 1999, Vessey 2001b, Vessey 2003, Arabolaza 2006, Lindner 2006, Kasuya 2006]
- ox; Bos taurus [Johnston 1979, Osmundsen 1975]
- Acsm3 (Q3UNX5); Mus musculus [Yan 2021]
- eloA (Q54CJ4) (axenic strain, AX3, gene eloA); Dictyostelium discoideum [Blacklock 2008]
- MA_2912 (Q8TLW1); Methanosarcina acetivorans, Methanosarcina acetivorans DSM 2834 [Meng 2010]
- pclA (O74725) (gene phl or pclA; gene phl); Penicillium chrysogenum [Koetsier 2008]

Reaction and mechanism:
- ATP + a medium-chain fatty acid + CoA = AMP + diphosphate + a medium-chain acyl-CoA (bi uni uni bi ping-pong mechanism, in which the order of addition and evolution of substrates and products is ATP, butyrate, diphosphate, CoA, butyryl-CoA or AMP, and AMP or butyryl-CoA. Butyryl-CoA and AMP are evolved at random or at the same time); Paecilomyces variotii [Takao 1987]

Natural substrates and products:
- major enzyme for glycine conjugation of benzoic acids with electron-donating groups in bovine liver mitochondria; Bos taurus [Kasuya 1996b]
- the enzyme catalyzes the first reaction of glycine conjugation; Mus musculus [Kasuya 2001]
- the enzyme is involved in the metabolism of fatty acid during mycobacterial survival in macrophages; Mycobacterium avium [Morsczeck 2001]
- the enzyme is responsible for glycine conjugation; Mus musculus [Kasuya 1999]
- ATP + a medium chain fatty acid or an aromatic acid or an arylacetic acid + CoA -> ? (the enzyme catalyzes the first reaction of glycine conjugation, which is an important route of detoxification of many xenobiotic and endogenous carboxylic acids); Bos taurus [Kasuya 1996a]
- ATP + a medium-chain fatty acid + CoA -> AMP + diphosphate + a medium-chain acyl-CoA; Mus musculus [Yan 2021]
- ATP + L-(+)-3-hydroxybutyrate + CoA -> ? (enzyme reesterifies CoA and L-(+)-3-hydroxybutyrate. It is required for the production of L-(+)-3-hydroxybutyrate in rat liver); Rattus norvegicus [Reed 1980]
- ATP + phenylacetate + CoA -> AMP + diphosphate + phenylacetyl-CoA (enzymatic activation of phenylacetic acid to phenylacetyl-CoA is an important step in the biosynthesis of the beta-lactam antibiotic penicillin G by the fungus Penicillium chrysogenum, CoA esters of PAA and phenoxyacetic acid act as acyl donor in the exchange of the aminoadipyl side chain of isopenicillin N to produce penicillin G or penicillin V); Penicillium chrysogenum [Koetsier 2008]

Substrates and products:
- no activity with acetate and octanoate; Paecilomyces variotii, Paecilomyces variotii AHU 9417, Bos taurus [Takao 1987, Webster 1965]
- no activity with formate and heptanoate; Bos taurus [Webster 1965]
- no activity with hexanoate; Paecilomyces variotii, Paecilomyces variotii AHU 9417 [Takao 1987]
- straight chain acids having 3, 5 or 6 carbons are less active as substrates than butyrate; Bos taurus [Webster 1965]
- the enzyme also belongs to EC 6.2.1.30, substrate specificity, the more substituted compounds ferulic acid, caffeic acid and sinapic acid, which are substrates for most 4-coumarate CoA ligases, are very poor substrates for the enzyme. With the exception of acetic acid, all short and medium chain fatty acids tested are converted by the enzyme, the enzyme is able to activate all the side chains of these naturally occurring lactam side products, overview. Residues H265, I266, Y267, V270, F307, F335, G337, A338, G361, T369, V370, and K557 are involved in substrate binding; Penicillium chrysogenum [Koetsier 2008]
- ATP + 1-anthracenecarboxylic acid + CoA -> AMP + diphosphate + anthracene-1-carboxyl-CoA (2% of the activity with hexanoic acid); Bos taurus [Kasuya 1998]
- ATP + 1-naphthoic acid + CoA -> AMP + diphosphate + 1-naphthoyl-CoA; Mus musculus, Bos taurus [Kasuya 2006]
- ATP + 1-naphthoic acid + CoA -> AMP + diphosphate + 1-naphthoyl-CoA (3% of the activity with hexanoic acid); Bos taurus [Kasuya 1998]
- ATP + 1-naphthoic acid + CoA -> AMP + diphosphate + 1-naphthoyl-CoA (less than 10% of the activity with hexanoic acid); Mus musculus [Kasuya 1999]
- ATP + 1-naphthylacetic acid + CoA -> AMP + diphosphate + 1-naphthyl-acetyl-CoA (18% of the activity with hexanoic acid); Bos taurus [Kasuya 1998]
- ATP + 1-naphthylacetic acid + CoA -> AMP + diphosphate + 1-naphthyl-acetyl-CoA (about 25% of the activity with hexanoic acid); Mus musculus [Kasuya 1999]
- ATP + 1-naphthylacetic acid + CoA -> AMP + diphosphate + 1-naphthylacetoyl-CoA; Mus musculus, Bos taurus [Kasuya 2006]
- ATP + 2-aminobenzoate + CoA -> AMP + diphosphate + 2-aminobenzoyl-CoA (1.4% of the activity with dodecanoate); Mycobacterium avium [Morsczeck 2001]
- ATP + 2-anthracenecarboxylic acid + CoA -> AMP + diphosphate + anthracene-2-carboxyl-CoA (16% of the activity with hexanoic acid); Bos taurus [Kasuya 1998]
- ATP + 2-methylbutyrate + CoA -> AMP + diphosphate + 2-methylbutyryl-CoA (when propionate or other less favorable acyl substrates, such as butyrate, 2-methylpropionate, or 2-methylvalerate, are utilized, the acyl-CoA is not produced or is produced at reduced levels. Instead, acyl-AMP and diphosphate are released in the absence of CoA, whereas in the presence of CoA, the intermediate is broken down into AMP and the acyl substrate, which are released along with diphosphate. These results suggest that although acyl-CoA synthetases may have the ability to utilize a broad range of substrates for the acyl-adenylate-forming first step of the reaction, the intermediate may not be suitable for the thioester-forming second step); Methanosarcina acetivorans, Methanosarcina acetivorans DSM 2834 [Meng 2010]
- ATP + 2-naphthylacetic acid + CoA -> AMP + diphosphate + 2-naphthyl-acetyl-CoA (21% of the activity with hexanoic acid); Bos taurus [Kasuya 1998]
- ATP + 2-naphthylacetic acid + CoA -> AMP + diphosphate + 2-naphthyl-acetyl-CoA (about 35% of the activity with hexanoic acid); Mus musculus [Kasuya 1999]
- ATP + 3,4-methylenedioxycinnamic acid + CoA -> AMP + diphosphate + 3,4-methylenedioxy-cinnamoyl-CoA (high activity); Penicillium chrysogenum [Koetsier 2008]
- ATP + 3-aminobenzoate + CoA -> AMP + diphosphate + 3-aminobenzoyl-CoA (29% of the activity with benzoate); Mus musculus [Kasuya 1999]
- ATP + 3-aminobenzoate + CoA -> AMP + diphosphate + 3-aminobenzoyl-CoA (5% of the activity with hexanoic acid); Bos taurus [Kasuya 1998]
- ATP + 3-chlorobenzoate + CoA -> AMP + diphosphate + 3-chlorobenzoyl-CoA (12% of the activity with hexanoic acid); Bos taurus [Kasuya 1998]
- ATP + 3-chlorobenzoate + CoA -> AMP + diphosphate + 3-chlorobenzoyl-CoA (126% of the activity with benzoate); Mus musculus [Kasuya 1999]
- ATP + 3-ethoxycinnamic acid + CoA -> AMP + diphosphate + 3-ethoxy-cinnamoyl-CoA (high activity); Penicillium chrysogenum [Koetsier 2008]
- ATP + 3-methoxybenzoate + CoA -> AMP + diphosphate + 3-methoxybenzoyl-CoA (48% of the activity with hexanoic acid); Bos taurus [Kasuya 1998]
- ATP + 3-methoxybenzoate + CoA -> AMP + diphosphate + 3-methoxybenzoyl-CoA (54% of the activity with benzoate); Mus musculus [Kasuya 1999]
- ATP + 3-methoxycinnamic acid + CoA -> AMP + diphosphate + 3-methoxy-cinnamoyl-CoA (high activity); Penicillium chrysogenum [Koetsier 2008]
- ATP + 3-methylbenzoate + CoA -> AMP + diphosphate + 3-methylbenzoyl-CoA; Mus musculus, Bos taurus [Kasuya 2006]
- ATP + 3-methylbenzoate + CoA -> AMP + diphosphate + 3-methylbenzoyl-CoA (138% of the activity with benzoate); Mus musculus [Kasuya 1999]
- ATP + 3-methylbenzoate + CoA -> AMP + diphosphate + 3-methylbenzoyl-CoA (23% of the activity with hexanoic acid); Bos taurus [Kasuya 1998]
- ATP + 3-nitrobenzoate + CoA -> AMP + diphosphate + 3-nitrobenzoyl-CoA (28% of the activity with benzoate); Mus musculus [Kasuya 1999]
- ATP + 4-aminobenzoate + CoA -> AMP + diphosphate + 4-aminobenzoyl-CoA (19% of the activity with benzoate); Mus musculus [Kasuya 1999]
- ATP + 4-aminobenzoate + CoA -> AMP + diphosphate + 4-aminobenzoyl-CoA (3% of the activity with hexanoic acid); Bos taurus [Kasuya 1998]
- ATP + 4-chlorobenzoate + CoA -> AMP + diphosphate + 4-chlorobenzoyl-CoA (17% of the activity with hexanoic acid); Bos taurus [Kasuya 1998]
- ATP + 4-chlorobenzoate + CoA -> AMP + diphosphate + 4-chlorobenzoyl-CoA (96% of the activity with benzoate); Mus musculus [Kasuya 1999]
- ATP + 4-heptylbenzoate + CoA -> AMP + diphosphate + 4-heptylbenzoyl-CoA (66% of the activity with hexanoic acid); Bos taurus [Kasuya 1998]
- ATP + 4-methoxybenzoate + CoA -> AMP + diphosphate + 4-methoxybenzoyl-CoA (43% of the activity with benzoate); Mus musculus [Kasuya 1999]
- ATP + 4-methoxybenzoate + CoA -> AMP + diphosphate + 4-methoxybenzoyl-CoA (47% of the activity with hexanoic acid); Bos taurus [Kasuya 1998]
- ATP + 4-methylbenzoate + CoA -> AMP + diphosphate + 4-methylbenzoyl-CoA; Mus musculus, Bos taurus [Kasuya 2006]
- ATP + 4-methylbenzoate + CoA -> AMP + diphosphate + 4-methylbenzoyl-CoA (114% of the activity with benzoate); Mus musculus [Kasuya 1999]
- ATP + 4-methylbenzoate + CoA -> AMP + diphosphate + 4-methylbenzoyl-CoA (59% of the activity with hexanoic acid); Bos taurus [Kasuya 1998]
- ATP + 4-nitrobenzoate + CoA -> AMP + diphosphate + 4-nitrobenzoyl-CoA (29% of the activity with benzoate); Mus musculus [Kasuya 1999]
- ATP + arachidonic acid + CoA -> AMP + diphosphate + arachidonoyl-CoA (5.2% of the activity with dodecanoate); Mycobacterium avium [Morsczeck 2001]
- ATP + benzoate + CoA -> AMP + diphosphate + benzoyl-CoA; Homo sapiens [Vessey 2003]
- ATP + benzoate + CoA -> AMP + diphosphate + benzoyl-CoA (0.3% of the activity with octanoate); Sus scrofa [Vessey 2001b]
- ATP + benzoate + CoA -> AMP + diphosphate + benzoyl-CoA (19% of the activity with hexanoic acid); Bos taurus [Kasuya 1998]
- ATP + benzoate + CoA -> AMP + diphosphate + benzoyl-CoA (2.3% of the activity with dodecanoate); Mycobacterium avium [Morsczeck 2001]
- ATP + benzoate + CoA -> AMP + diphosphate + benzoyl-CoA (about 30% of the activity with hexanoic acid); Mus musculus [Kasuya 1999]
- ATP + benzoate + CoA -> AMP + diphosphate + benzoyl-CoA (bi uni uni bi ping pong mechanism with ATP binding first, followed in order by benzoate binding, diphosphate release, CoA binding, benzoyl-CoA release and AMP release); Bos taurus [Vessey 2001a]
- ATP + benzoate + CoA -> AMP + diphosphate + benzoyl-CoA (high activities are obtained with benzoate having methyl, pentyl, and methoxy groups in the para- or meta-positions of the benzene ring); Mus musculus, Bos taurus [Kasuya 2006]
- ATP + benzoic acid + CoA -> AMP + diphosphate + benzoyl-CoA (also active with several benzoic acids substituted at position 2, 3 or 4); Bos taurus [Kasuya 1996a, Kasuya 1996b]
- ATP + butyrate + CoA -> AMP + diphosphate + butyryl-CoA; Ovis aries, Rattus norvegicus, Paecilomyces variotii, Paecilomyces variotii AHU 9417, Pseudomonas aeruginosa, Bos taurus, Cavia porcellus [Scaife 1980, Reijnierse 1975, Reijnierse 1976, Takao 1987, Shimizu 1981, Reed 1980, Johnston 1979, Scholte 1975, Osmundsen 1975, Vessey 2001a]
- ATP + butyrate + CoA -> AMP + diphosphate + butyryl-CoA (46% of the activity with octanoate); Sus scrofa [Vessey 2001b]
- ATP + butyrate + CoA -> AMP + diphosphate + butyryl-CoA (no activity with GTP); Bos taurus [Webster 1965]
- ATP + caproic acid + CoA -> AMP + diphosphate + caproyl-CoA; Penicillium chrysogenum [Koetsier 2008]
- ATP + crotonate + CoA -> AMP + diphosphate + crotonyl-CoA (i.e. E-2-butenoate, 20% of the activity relative to butyrate); Bos taurus [Webster 1965]
- ATP + cyclohexanoic acid + CoA -> AMP + diphosphate + cyclohexanoyl-CoA (41% of the activity with hexanoic acid); Bos taurus [Kasuya 1998]
- ATP + decanoate + CoA -> AMP + diphosphate + decanoyl-CoA; Mus musculus, Bos taurus [Kasuya 2006]
- ATP + decanoate + CoA -> AMP + diphosphate + decanoyl-CoA (48% of the activity with octanoate); Sus scrofa [Vessey 2001b]
- ATP + decanoate + CoA -> AMP + diphosphate + decanoyl-CoA (substrate with the highest activity); Mycobacterium avium [Morsczeck 2001]
- ATP + dodecanoate + CoA -> AMP + diphosphate + dodecanoyl-CoA; Bos taurus [Kasuya 1996a, Kasuya 1996b]
- ATP + dodecanoate + CoA -> AMP + diphosphate + dodecanoyl-CoA (31% of the activity with dodecanoate); Mycobacterium avium [Morsczeck 2001]
- ATP + dodecanoate + CoA -> AMP + diphosphate + dodecanoyl-CoA (39% of the activity with hexanoic acid); Bos taurus [Kasuya 1998]
- ATP + heptanoate + CoA -> AMP + diphosphate + heptanoyl-CoA; Bos taurus [Kasuya 1996a]
- ATP + heptanoate + CoA -> AMP + diphosphate + heptanoyl-CoA (34% of the activity with dodecanoate); Mycobacterium avium [Morsczeck 2001]
- ATP + hexanoate + CoA -> AMP + diphosphate + hexanoyl-CoA; Bos taurus, Mus musculus [Kasuya 1996c, Kasuya 1998, Kasuya 1999]
- ATP + hexanoate + CoA -> AMP + diphosphate + hexanoyl-CoA (15% of the activity with octanoate); Mus musculus, Sus scrofa [Kasuya 2001, Vessey 2001b]
- ATP + hexanoate + CoA -> AMP + diphosphate + hexanoyl-CoA (35% of the activity with dodecanoate); Mycobacterium avium [Morsczeck 2001]
- ATP + hexanoate + CoA -> AMP + diphosphate + hexanoyl-CoA (highest activity); Bos taurus [Kasuya 1996a, Kasuya 1996b]
- ATP + hexanoate + CoA -> AMP + diphosphate + hexanoyl-CoA (maximal activity on hexanoate); Mus musculus, Bos taurus [Kasuya 2006]
- ATP + indomethacin + CoA -> AMP + diphosphate + ? (6% of the activity with hexanoic acid); Bos taurus [Kasuya 1998]
- ATP + indomethacin + CoA -> AMP + diphosphate + ? (less than 5% of the activity with hexanoic acid); Mus musculus [Kasuya 1999]
- ATP + isobutyrate + CoA -> AMP + diphosphate + isobutyryl-CoA; Paecilomyces variotii [Takao 1987]
- ATP + isobutyrate + CoA -> AMP + diphosphate + isobutyryl-CoA (20% of the activity relative to butyrate); Bos taurus [Webster 1965]
- ATP + isopentanoate -> AMP + diphosphate + isopentanoyl-CoA; Paecilomyces variotii [Takao 1987]
- ATP + ketoprofen + CoA -> ADP + diphosphate + ? (less active on ketoprofen); Mus musculus, Bos taurus [Kasuya 2006]
- ATP + L-(+)-3-hydroxybutyrate + CoA -> AMP + diphosphate + L-(+)-3-hydroxybutyryl-CoA; Rattus norvegicus [Reed 1980]
- ATP + laurate + CoA -> AMP + diphosphate + lauroyl-CoA (12.6% of the activity with octanoate); Sus scrofa [Vessey 2001b]
- ATP + linolenic acid + CoA -> AMP + diphosphate + linolenoyl-CoA (8.3% of the activity with dodecanoate); Mycobacterium avium [Morsczeck 2001]
- ATP + m-hydroxybenzoate + CoA -> AMP + diphosphate + m-hydroxybenzoyl-CoA (0.8% of the activity with dodecanoate); Mycobacterium avium [Morsczeck 2001]
- ATP + m-methoxybenzoate + CoA -> AMP + diphosphate + m-methoxybenzoyl-CoA; Mus musculus, Bos taurus [Kasuya 2006]
- ATP + m-pentylbenzoate + CoA -> AMP + diphosphate + m-pentylbenzoyl-CoA; Mus musculus, Bos taurus [Kasuya 2006]
- ATP + myristic acid + CoA -> AMP + diphosphate + myristoyl-CoA; Penicillium chrysogenum [Koetsier 2008]
- ATP + octanoate + CoA -> AMP + diphosphate + octanoyl-CoA; Bos taurus, Sus scrofa, Mus musculus [Kasuya 1996a, Kasuya 1996b, Vessey 2001b, Kasuya 2006]
- ATP + octanoate + CoA -> AMP + diphosphate + octanoyl-CoA (31% of the activity with dodecanoate); Mycobacterium avium [Morsczeck 2001]
- ATP + octanoate + CoA -> AMP + diphosphate + octanoyl-CoA (about 50% of the activity with hexanoic acid); Mus musculus [Kasuya 1999]
- ATP + p-methoxybenzoate + CoA -> AMP + diphosphate + p-methoxybenzoyl-CoA; Mus musculus, Bos taurus [Kasuya 2006]
- ATP + p-pentylbenzoate + CoA -> AMP + diphosphate + p-pentylbenzoyl-CoA; Mus musculus, Bos taurus [Kasuya 2006]
- ATP + pentanoate + CoA -> AMP + diphosphate + pentanoyl-CoA; Paecilomyces variotii, Paecilomyces variotii AHU 9417 [Takao 1987]
- ATP + pentanoate + CoA -> AMP + diphosphate + pentanoyl-CoA (1.6% of the activity with dodecanoate); Mycobacterium avium [Morsczeck 2001]
- ATP + phenoxyacetate + CoA -> AMP + diphosphate + phenoxyacetyl-CoA (i.e. POA, low activity); Penicillium chrysogenum [Koetsier 2008]
- ATP + phenylacetate + CoA -> AMP + diphosphate + phenylacetyl-CoA; Homo sapiens [Vessey 2003]
- ATP + phenylacetate + CoA -> AMP + diphosphate + phenylacetyl-CoA (i.e. PAA); Penicillium chrysogenum [Koetsier 2008]
- ATP + propionate + CoA -> AMP + diphosphate + propionyl-CoA; Paecilomyces variotii, Paecilomyces variotii AHU 9417 [Takao 1987]
- ATP + propionate + CoA -> AMP + diphosphate + propionyl-CoA (2% of the activity with octanoate); Sus scrofa [Vessey 2001b]
- ATP + propionic acid + CoA -> AMP + diphosphate + propionyl-CoA (low activity); Penicillium chrysogenum [Koetsier 2008]
- ATP + tetradecanoate + CoA -> AMP + diphosphate + tetradecanoyl-CoA (3.9% of the activity with dodecanoate); Mycobacterium avium [Morsczeck 2001]
- ATP + tranexamic acid + CoA -> AMP + diphosphate + tranexoyl-CoA (7% of the activity with hexanoic acid); Bos taurus [Kasuya 1998]
- ATP + tranexamic acid + CoA -> AMP + diphosphate + tranexoyl-CoA (less than 10% of the activity with hexanoic acid); Mus musculus [Kasuya 1999]
- ATP + trans-4-coumaric acid + CoA -> AMP + diphosphate + trans-4-coumaroyl-CoA; Penicillium chrysogenum [Koetsier 2008]
- ATP + trans-cinnamic acid + CoA -> AMP + diphosphate + trans-cinnamoyl-CoA (1000fold higher activity compared to PAA); Penicillium chrysogenum [Koetsier 2008]
- ATP + tridecanoate + CoA -> AMP + diphosphate + tridecanoyl-CoA (15% of the activity with dodecanoate); Mycobacterium avium [Morsczeck 2001]
- ATP + valerate + CoA -> AMP + diphosphate + valeryl-CoA (9.9% of the activity with octanoate); Sus scrofa [Vessey 2001b]
- ATP + valproate + CoA -> ADP + diphosphate + valproyl-CoA (less active on valproate); Mus musculus, Bos taurus [Kasuya 2006]
- ATP + valproic acid + CoA -> AMP + diphosphate + valproyl-CoA (i.e. 2-n-propylpentanoic acid); Rattus norvegicus [Mao 1992]
- ATP + valproic acid + CoA -> AMP + diphosphate + valproyl-CoA (less than 10% of the activity with hexanoic acid); Mus musculus [Kasuya 1999]
- CTP + butyrate + CoA -> CMP + diphosphate + butyryl-CoA (slight activity); Bos taurus [Webster 1965]
- ITP + butyrate + CoA -> IMP + diphosphate + butyryl-CoA (slight activity); Bos taurus [Webster 1965]

Cofactors:
- ATP (dependent on); Penicillium chrysogenum [Koetsier 2008]

Metals and ions:
- no differential response to monovalent cations; Bos taurus [Webster 1965]
- Ca2+ (can replace Mg2+ in activation with 47% of the efficiency, Km: 0.14 mM); Paecilomyces variotii [Takao 1987]
- K+ (increases activity 10fold); Sus scrofa [Vessey 2001b]
- K+ (requires both Mg2+ and K+, Km: 2.4 mM); Paecilomyces variotii [Takao 1987]
- Mg2+ (Km: 1.8 mM); Bos taurus [Webster 1965]
- Mg2+ (absolute requirement); Sus scrofa [Vessey 2001b]
- Mg2+ (activates); Bos taurus [Vessey 2001a]
- Mg2+ (dependent on, optimal at 5 mM); Penicillium chrysogenum [Koetsier 2008]
- Mg2+ (required); Bos taurus [Webster 1965]
- Mg2+ (requires both Mg2+ and K+); Paecilomyces variotii [Takao 1987]
- Mn2+ (can replace Mg2+ in activation); Paecilomyces variotii, Bos taurus [Takao 1987, Webster 1965]
- Mn2+ (with 128% of the activation compared to Mg2+, Km: 0.14 mM); Paecilomyces variotii [Takao 1987]
- NaCl (stabilizes at 200 mM); Penicillium chrysogenum [Koetsier 2008]
- Rb+ (can replace K+ in activation with 81% efficiency, Km: 2.4 mM); Paecilomyces variotii [Takao 1987]

Activators (+):
- bovine serum albumin; Bos taurus [Osmundsen 1975, Kasuya 1996a]
- bovine serum albumin (activates 5fold to 6fold); Bos taurus [Johnston 1979]
- iodoacetate (activates up to 80% by low concentrations, in a 1:1 molar ratio with the 40000 MW species of the enzyme); Bos taurus [Campbell 1987]

Inhibitors (-):
- (NH4)2SO4; Bos taurus [Webster 1965]
- 2-hydroxydodecanoic acid; Bos taurus, Mycobacterium avium [Kasuya 1998, Morsczeck 2001]
- 2-hydroxydodecanoic acid (0.04 mM, 48% inhibition); Mus musculus [Kasuya 1999]
- 2-hydroxydodecanoic acid (competitive; potent); Mus musculus [Kasuya 2001]
- 2-Hydroxynaphthoic acid (competitive with respect to hexanoate); Bos taurus [Kasuya 1996c]
- 2-Hydroxynaphthoic acid (competitive; potent); Mus musculus [Kasuya 2001]
- 2-Hydroxyoctanoic acid (competitive with respect to hexanoate); Bos taurus [Kasuya 1996c]
- 2-hydroxyphenylacetic acid; Bos taurus [Kasuya 1998]
- 4-methylsalicylic acid (competitive with respect to hexanoate); Bos taurus [Kasuya 1996c]
- 5,5'-dithiobis(2-nitrobenzoate); Bos taurus [Johnston 1979]
- AgNO3; Pseudomonas aeruginosa [Shimizu 1981]
- AMP (competitive for ATP); Paecilomyces variotii [Takao 1987]
- AMP (product inhibitor); Bos taurus [Vessey 2001a]
- benzoate (competitive inhibitor of butyrate); Bos taurus [Vessey 2001a]
- benzoyl-CoA (product inhibitor); Bos taurus [Vessey 2001a]
- Butyrate (competitive inhibitor of benzoate); Bos taurus [Vessey 2001a]
- butyryl-CoA (competitive for ATP); Paecilomyces variotii [Takao 1987]
- butyryl-CoA (competitive inhibitor with respect to both butyrate and benzoate); Bos taurus [Vessey 2001a]
- cyclohexane carboxylate; Sus scrofa [Vessey 2001b]
- diflunisal (0.001 mM, complete inhibition); Bos taurus, Mus musculus [Kasuya 2006]
- diflunisal (0.002 mM, 55% inhibition); Mus musculus [Kasuya 1999]
- diflunisal (competitive); Bos taurus [Kasuya 1998]
- diflunisal (competitive; potent); Mus musculus [Kasuya 2001]
- diphosphate (competitive for CoA); Paecilomyces variotii [Takao 1987]
- diphosphate (weak product inhibitor, competitive with respect to CoA and mixed inhibitor with respect to benzoate. Mixed type inhibitor with respect to CoA in butyrate:CoA ligase activity); Bos taurus [Vessey 2001a]
- dithiothreitol; Rattus norvegicus [Reijnierse 1976]
- enoxacin; Bos taurus, Mus musculus [Kasuya 2006]
- enoxacin (potent, mixed-type inhibition); Mus musculus [Kasuya 2001]
- felbinac (inhibits activity with hexanoic acid, IC50: 0.025 mM); Mus musculus [Kasuya 2001]
- GSH; Rattus norvegicus [Reijnierse 1976]
- Hg(CH3COO)2; Pseudomonas aeruginosa [Shimizu 1981]
- HgCl2; Pseudomonas aeruginosa [Shimizu 1981]
- iodoacetamide; Bos taurus [Johnston 1979, Kasuya 1996a]
- mercury compounds; Pseudomonas aeruginosa [Shimizu 1981]
- Nalidixic acid (0.001 mM, complete inhibition); Bos taurus, Mus musculus [Kasuya 2006]
- Nalidixic acid (competitive); Bos taurus [Kasuya 1998]
- Nalidixic acid (competitive; potent); Mus musculus [Kasuya 2001]
- Octanoate (valproyl-AMP synthesis); Rattus norvegicus [Mao 1992]
- ofloxacin (potent, mixed-type inhibition); Mus musculus [Kasuya 2001]
- ofloxacine; Bos taurus, Mus musculus [Kasuya 2006]
- p-chloromercuribenzoate; Pseudomonas aeruginosa, Bos taurus [Shimizu 1981, Johnston 1979]
- p-chloromercuribenzoate (butyrate or ATP partially protects); Bos taurus [Webster 1965]
- salicylic acid; Bos taurus [Kasuya 1996a]
- salicylic acid (0.001 mM, complete inhibition); Bos taurus, Mus musculus [Kasuya 2006]
- salicylic acid (0.05 mM, 53% inhibition); Mus musculus [Kasuya 1999]
- salicylic acid (competitive with respect to hexanoate); Bos taurus [Kasuya 1996c]
- salicylic acid (competitive; potent); Mus musculus [Kasuya 2001]
- silver compounds; Pseudomonas aeruginosa [Shimizu 1981]
- sulfhydryl reagents; Bos taurus [Johnston 1979]

Ki:
- inhibition kinetics; Penicillium chrysogenum [Koetsier 2008]
- 0.0006 mM for diflunisal (pH 8.5, 37°C); Mus musculus [Kasuya 2001]
- 0.0008 mM for diflunisal (pH 8.5); Bos taurus [Kasuya 1998]
- 0.0044 mM for 2-hydroxydodecanoic acid (pH 8.5); Bos taurus [Kasuya 1998]
- 0.0123 mM for Nalidixic acid (pH 8.5); Bos taurus [Kasuya 1998]
- 0.0124 mM for Nalidixic acid (pH 8.5, 37°C); Mus musculus [Kasuya 2001]
- 0.0134 mM for 2-Hydroxynaphthoic acid (pH 8.5, 37°C); Mus musculus [Kasuya 2001]
- 0.015 mM for 2-hydroxydodecanoic acid (pH 8.5, 37°C); Mus musculus [Kasuya 2001]
- 0.0196 mM for salicylic acid (pH 8.5, 37°C); Mus musculus [Kasuya 2001]
- 0.0237 mM for enoxacin; Mus musculus [Kasuya 2006]
- 0.0382 mM for ofloxacine; Mus musculus [Kasuya 2006]
- 0.17 mM for cyclohexane carboxylate (reaction with butyrate as substrate); Sus scrofa [Vessey 2001b]
- 0.37 mM for 2-hydroxyphenylacetic acid (pH 8.5); Bos taurus [Kasuya 1998]

References:
[Scaife 1980] Scaife, J.R.; Tichivangana, J.Z. Short chain acyl-CoA synthetase in ovine rumen epithelium (1980), Biochim. Biophys. Acta, 619, 445-450.
[Reijnierse 1975] Reijnierse, G.L.A.; Veldstra, H.; Van den Berg, C.J. Short-chain fatty acid synthesis in brain. Subcellular localization and changes during development (1975), Biochem. J., 152, 477-484.
[Reijnierse 1976] Reijnierse, G.L.A.; Veldstra, H.; van den Berg, C.J. Radioassay of acetyl-CoA synthetase, propionyl-CoA synthetase and butyryl-CoA synthetase in brain (1976), Anal. Biochem., 72, 614-622.
[Takao 1987] Takao, S.; Ito, T.; Tanida, M. Purification and kinetic properties of butyryl-CoA synthetase from Paecilomyces varioti (1987), Agric. Biol. Chem., 51, 145-152.
[Shimizu 1981] Shimizu, S.; Inoue, K.; Tani, Y.; Yamada, H. Butyryl-CoA synthetase of Pseudomonas aeruginosa. Purification and characterization (1981), Biochem. Biophys. Res. Commun., 103, 1231-1237.
[Reed 1980] Reed, W.D.; Ozand, P.T. Enzymes of L-(+)-3-hydroxybutyrate metabolism in the rat (1980), Arch. Biochem. Biophys., 205, 94-103.
[Johnston 1979] Johnston, R.W.; Osmundsen, H.; Park, M.V. Associative properties of butyryl-coenzyme A synthetase from ox liver mitochondria (1979), Biochim. Biophys. Acta, 569, 70-81.
[Scholte 1975] Scholte, H.R.; Groot, P.H.E. Organ and intracellular localization of short-chain acyl-CoA synthetase in rat and guinea-pig (1975), Biochim. Biophys. Acta, 409, 283-296.
[Osmundsen 1975] Osmundsen, H.; Park, M.V. Bovine serum albumin activation of ox liver butyryl-coenzyme A synthetase (1975), Biochem. Soc. Trans., 3, 327-329.
[Webster 1965] Webster, L.T.; Gerowin, L.D.; Rakita, L. Purification and characteristics of a butyryl coenzyme A synthetase from bovine heart mitochondria (1965), J. Biol. Chem., 240, 29-33.
[Kasuya 1996a] Kasuya, F.; Igarashi, K.; Fukui, M.; Nokihara, K. Purification and characterization of a medium chain acyl-coenzyme A synthetase (1996), Drug Metab. Dispos., 24, 879-883.
[Kasuya 1996b] Kasuya, F.; Igarashi, K.; Fukui, M. Participation of a medium chain acyl-CoA synthetase in glycine conjugation of the benzoic acid derivatives with the electron-donating groups (1996), Biochem. Pharmacol., 51, 805-809.
[Campbell 1987] Campbell, C.J.; Park, M.V. The role of the available sulphydryl group in liver butyryl-coenzyme A synthetase (1987), Int. J. Biochem., 19, 539-544.
[Mao 1992] Mao, L.F.; Millington, D.S.; Schulz, H. Formation of a free acyl adenylate during the activation of 2-propylpentanoic acid. Valproyl-AMP: a novel cellular metabolite of valproic acid (1992), J. Biol. Chem., 267, 3143-3146.
[Kasuya 1996c] Kasuya, F.; Igarashi, K.; Fukui, M. Inhibition of a medium chain acyl-CoA synthetase involved in glycine conjugation by carboxylic acids (1996), Biochem. Pharmacol., 52, 1643-1646.
[Vessey 2001a] Vessey, D.A.; Kelley, M. Characterization of the reaction mechanism for the XL-I form of bovine liver xenobiotic/medium-chain fatty acid:CoA ligase (2001), Biochem. J., 357, 283-288.
[Kasuya 1998] Kasuya, F.; Yamaoka, Y.; Igarashi, K.; Fukui, M. Molecular specificity of a medium chain acyl-CoA synthetase for substrates and inhibitors: conformational analysis (1998), Biochem. Pharmacol., 55, 1769-1775.
[Kasuya 2001] Kasuya, F.; Hiasa, M.; Kawai, Y.; Igarashi, K.; Fukui, M. Inhibitory effect of quinolone antimicrobial and nonsteroidal anti-inflammatory drugs on a medium chain acyl-CoA synthetase (2001), Biochem. Pharmacol., 62, 363-367.
[Morsczeck 2001] Morsczeck, C.; Berger, S.; Plum, G. The macrophage-induced gene (mig) of Mycobacterium avium encodes a medium-chain acyl-coenzyme A synthetase (2001), Biochim. Biophys. Acta, 1521, 59-65.
[Kasuya 1999] Kasuya, F.; Igarashi, K.; Fukui, M. Characterization of a renal medium chain acyl-CoA synthetase responsible for glycine conjugation in mouse kidney mitochondria (1999), Chem. Biol. Interact., 118, 233-246.
[Vessey 2001b] Vessey, D.A. Isolation and preliminary characterization of the medium-chain fatty acid:CoA ligase responsible for activation of short- and medium-chain fatty acids in colonic mucosa from swine (2001), Dig. Dis. Sci., 46, 438-442.
[Vessey 2003] Vessey, D.A.; Lau, E.; Kelley, M.; Warren, R.S. Isolation, sequencing, and expression of a cDNA for the HXM-A form of xenobiotic/medium-chain fatty acid:CoA ligase from human liver mitochondria (2003), J. Biochem. Mol. Toxicol., 17, 1-6.
[Arabolaza 2006] Arabolaza, A.; Banchio, C.; Gramajo, H. Transcriptional regulation of the macs1-fadD1 operon encoding two acyl-CoA synthases involved in the physiological differentiation of Streptomyces coelicolor (2006), Microbiology, 152, 1427-1439.
[Lindner 2006] Lindner, I.; Rubin, D.; Helwig, U.; Nitz, I.; Hampe, J.; Schreiber, S.; Schrezenmeir, J.; Doering, F. The L513S polymorphism in medium-chain acyl-CoA synthetase 2 (MACS2) is associated with risk factors of the metabolic syndrome in a Caucasian study population (2006), Mol. Nutr. Food Res., 50, 270-274.
[Kasuya 2006] Kasuya, F.; Tatsuki, T.; Ohta, M.; Kawai, Y.; Igarashi, K. Purification, characterization, and mass spectrometric sequencing of a medium chain acyl-CoA synthetase from mouse liver mitochondria and comparisons with the homologs of rat and bovine (2006), Protein Expr. Purif., 47, 405-414.
[Blacklock 2008] Blacklock, B.J.; Kelley, D.; Patel, S. A fatty acid elongase ELO with novel activity from Dictyostelium discoideum (2008), Biochem. Biophys. Res. Commun., 374, 226-230.
[Koetsier 2008] Koetsier, M.J.; Jekel, P.A.; van den Berg, M.A.; Bovenberg, R.A.; Janssen, D.B. Characterization of a phenylacetate-CoA ligase from Penicillium chrysogenum (2008), Biochem. J., 417, 467-476.
[Meng 2010] Meng, Y.; Ingram-Smith, C.; Cooper, L.L.; Smith, K.S. Characterization of an archaeal medium-chain acyl coenzyme A synthetase from Methanosarcina acetivorans (2010), J. Bacteriol., 192, 5982-5990.
[Yan 2021] Yan, L.; He, Z.; Li, W.; Liu, N.; Gao, S. The overexpression of acyl-CoA medium-chain synthetase-3 (ACSM3) suppresses the ovarian cancer progression via the inhibition of integrin beta1/AKT signaling pathway (2021), Front. Oncol., 11, 644840.